Reaction: (6E)-8-oxogeranial + NADP(+) + H2O = (3R)-3-isopropenyl-6-oxoheptanoate + NADPH
Not balanced or not checked.
Compounds:
- (6E)-8-oxogeranial (MNXM1790; chebi:64239), C10H14O2, charge 0, SMILES C/C(C=O)=C\CC/C(C)=C/C=O
- NADP(+) (MNXM5; chebi:58349), C21H25N7O17P3, charge -3, SMILES NC(=O)C1=CC=C[N+]([C@@H]2O[C@H](COP(=O)([O-])OP(=O)([O-])OC[C@H]3O[C@@H](N4C=NC5=C4N=CN=C5N)[C@H](OP(=O)([O-])[O-])[C@@H]3O)[C@@H](O)[C@H]2O)=C1
- H2O (WATER; mnx:WATER), H2O, charge 0, SMILES [H]O[H]
- (3R)-3-isopropenyl-6-oxoheptanoate (MNXM3124; chebi:29001), C10H15O3, charge -1, SMILES C=C(C)[C@H](CCC(C)=O)CC(=O)[O-]
- NADPH (MNXM738702; chebi:57783), C21H26N7O17P3, charge -4, SMILES NC(=O)C1=CN([C@@H]2O[C@H](COP(=O)([O-])OP(=O)([O-])OC[C@H]3O[C@@H](N4C=NC5=C4N=CN=C5N)[C@H](OP(=O)([O-])[O-])[C@@H]3O)[C@@H](O)[C@H]2O)C=CC1

The same reaction in each source database:
- ModelSEED: H2O + NADP + 8-Oxogeranial = NADPH + (3R)-3-Isopropenyl-6-oxoheptanoate

Names: aldehyde dehydrogenase [NAD(P)+]; ALDEHYDE-DEHYDROGENASE-NADORNOP+-RXN.c.metaexp.CPD-10053_CPD-9978_NADP_NADPH; ALDH; aldehyde:NAD(P)+ oxidoreductase; aldehyde dehydrogenase [NAD(P)(+)]
EC numbers: 1.2.1.5 (aldehyde dehydrogenase [NAD(P)(+)])
Source identifiers: ModelSEED rxn36400
MetaNetX MNXR181717
